Transcription factor: PPARA (peroxisome proliferator activated receptor alpha)
Organism: Homo sapiens
Source: OmniPath curated transcription factor targets

Targets, with the resources that list them (43):
- ACADL (acyl-CoA dehydrogenase long chain): CollecTRI, DoRothEA, TRRUST; PMID 20110263
- ACOX1 (acyl-CoA oxidase 1): ARACNe-GTEx, CollecTRI, DoRothEA, ExTRI, KEGG, NTNU.Curated, RegNetwork, TRED, TRRUST; PMID 16828988, 20110263, 7635967, 8567672, 9556573
- ACSL1 (acyl-CoA synthetase long chain family member 1): CollecTRI, DoRothEA, ExTRI, KEGG, NTNU.Curated, RegNetwork, SIGNOR, TRED, TRRUST; PMID 10777552, 17150915, 19710929, 23426369
- ANGPTL4 (angiopoietin like 4): CollecTRI, DoRothEA, ExTRI, KEGG, NTNU.Curated, RegNetwork, TRED, TRRUST; PMID 12099716, 15190076
- APOA4 (apolipoprotein A4): CollecTRI, DoRothEA, DoRothEA-A, ExTRI, HTRI, HTRIdb, NTNU.Curated, PAZAR, TFe, TRRUST; PMID 19433068
- APOA5 (apolipoprotein A5): CollecTRI, DoRothEA, ExTRI, KEGG, NTNU.Curated, TRRUST; PMID 12709436, 15781255, 16448983, 16570166
- APOB (apolipoprotein B): ARACNe-GTEx, CollecTRI, DoRothEA, GEREDB, RegNetwork, TRED, TRRUST; PMID 11925428, 16542871
- APOBR (apolipoprotein B receptor): CollecTRI, DoRothEA, RegNetwork, TRED, TRRUST; PMID 12700342
- APOC3 (apolipoprotein C3): CollecTRI, DoRothEA, ExTRI, KEGG, NTNU.Curated, RegNetwork, TRED, TRRUST; PMID 10494028, 11007963, 9209702, 9226459
- BMAL1 (basic helix-loop-helix ARNT like 1): CollecTRI, ExTRI, NTNU.Curated, SIGNOR; PMID 16556735
- CD36 (CD36 molecule (CD36 blood group)): CollecTRI, DoRothEA, ExTRI, GEREDB, KEGG, NTNU.Curated, RegNetwork, TRED, TRRUST; PMID 11867619, 12118000, 12419306, 16556603, 16713233, 16890192, 20110263, 9642225
- CETP (cholesteryl ester transfer protein): CollecTRI, DoRothEA, GEREDB, TRRUST; PMID 18481130, 19930639
- CGB3 (chorionic gonadotropin subunit beta 3): CollecTRI, DoRothEA, TRRUST; PMID 11564716
- CPT1A (carnitine palmitoyltransferase 1A): CollecTRI, DoRothEA, ExTRI, GEREDB, KEGG, NTNU.Curated, RegNetwork, SIGNOR, TRED, TRRUST; PMID 11171094, 15356291, 15489052, 16177188, 17150915, 18566121, 19710929, 20638986 and 2 more
- CPT1C (carnitine palmitoyltransferase 1C): KEGG
- CYP1A1 (cytochrome P450 family 1 subfamily A member 1): CollecTRI, DoRothEA, DoRothEA-A, ExTRI, GEREDB, HTRI, HTRIdb, NTNU.Curated, RegNetwork, TRED, TRRUST; PMID 15521013, 21304969
- CYP2C9 (cytochrome P450 family 2 subfamily C member 9): CollecTRI, DoRothEA, ExTRI, GEREDB, NTNU.Curated, TRRUST; PMID 17405874, 20178979
- FABP4 (fatty acid binding protein 4): CollecTRI, DoRothEA, ExTRI, NTNU.Curated, TRRUST; PMID 17541509, 19717768
- FAT1 (FAT atypical cadherin 1): KEGG
- G0S2 (G0/G1 switch 2): CollecTRI, DoRothEA, ExTRI, NTNU.Curated, TRRUST; PMID 16086669, 20110263
- HMOX1 (heme oxygenase 1): CollecTRI, DoRothEA, ExTRI, NTNU.Curated, TRRUST; PMID 17413033, 20368269, 20709802, 24447094
- IGFBP1 (insulin like growth factor binding protein 1): CollecTRI, DoRothEA, ExTRI, NTNU.Curated, TRRUST; PMID 17062566, 20110263
- IL6 (interleukin 6): CollecTRI, CytReg, DoRothEA, ExTRI, GEREDB, NTNU.Curated, TRRUST; PMID 10542237, 11007963, 11459775, 15001458, 16778793, 18325987, 19039651, 24242046
- IL6R (interleukin 6 receptor): CollecTRI, DoRothEA, GEREDB, TRRUST; PMID 14764586
- LPL (lipoprotein lipase): CollecTRI, DoRothEA, ExTRI, GEREDB, HOCOMOCO, KEGG, NTNU.Curated, RegNetwork, TRED, TRRUST; PMID 10634806, 10774955, 12042669, 12208475, 14960661, 15713663, 16890192, 8895578 and 1 more
- MLYCD (malonyl-CoA decarboxylase): ARACNe-GTEx, CollecTRI, DoRothEA, ExTRI, GEREDB, NTNU.Curated, TRRUST; PMID 11734553, 16434556
- MMP9 (matrix metallopeptidase 9): CollecTRI, DoRothEA, GEREDB, RegNetwork, TRED, TRRUST; PMID 17077283, 19576184, 21840940
- NFKBIA (NFKB inhibitor alpha): CollecTRI, DoRothEA, ExTRI, GEREDB, NTNU.Curated, RegNetwork, TRED, TRRUST; PMID 10980195, 11981037, 12393563, 14713228, 14976045, 19438714
- PDK4 (pyruvate dehydrogenase kinase 4): CollecTRI, DoRothEA, ExTRI, GEREDB, NTNU.Curated, TRRUST; PMID 11554740, 15292029, 15955060, 16623704, 17202796, 17669420, 20638986, 21625432
- PLIN2 (perilipin 2): CollecTRI, DoRothEA, ExTRI, GEREDB, NTNU.Curated, SIGNOR, TRRUST; PMID 16282640, 17150915, 20030713, 20950277
- PPARA (peroxisome proliferator activated receptor alpha): CollecTRI, DoRothEA, ExTRI, HTRI, HTRIdb, NTNU.Curated; PMID 11981036, 15131257
- PTGS2 (prostaglandin-endoperoxide synthase 2): CollecTRI, DoRothEA, ExTRI, GEREDB, NTNU.Curated, RegNetwork, TRED, TRRUST; PMID 11007963, 11412039, 11578780, 11840453, 11971025, 12388637, 18648741, 20022932 and 1 more
- SERPINE1 (serpin family E member 1): CollecTRI, DoRothEA, ExTRI, GEREDB, NTNU.Curated, RegNetwork, TRED, TRRUST; PMID 12667383, 15631825, 20400680, 20969520, 9869165
- SLC25A20 (solute carrier family 25 member 20): CollecTRI, DoRothEA, ExTRI, GEREDB, HOCOMOCO, NTNU.Curated, SIGNOR, TRRUST; PMID 19577614, 19748481
- SLC9A1 (solute carrier family 9 member A1): CollecTRI, DoRothEA, TRRUST; PMID 19958503
- SOD2 (superoxide dismutase 2): CollecTRI, DoRothEA, TRRUST; PMID 19958503
- SREBF2 (sterol regulatory element binding transcription factor 2): CollecTRI, DoRothEA, TRRUST; PMID 16946405
- STAT5A (signal transducer and activator of transcription 5A): CollecTRI, DoRothEA, TRRUST; PMID 21542777
- SULT2A1 (sulfotransferase family 2A member 1): CollecTRI, DoRothEA, TRRUST; PMID 20110263
- TUBA1B (tubulin alpha 1b): CollecTRI, DoRothEA, ORegAnno, TRRUST; PMID 23029400
- TXNIP (thioredoxin interacting protein): CollecTRI, DoRothEA, ExTRI, NTNU.Curated, TRRUST; PMID 18848838
- UCP1 (uncoupling protein 1): CollecTRI, DoRothEA, ExTRI, GEREDB, KEGG, NTNU.Curated, RegNetwork, TRED, TRRUST; PMID 10529360, 10873645, 11050084, 11875072, 19194461
- UGT1A9 (UDP glucuronosyltransferase family 1 member A9): CollecTRI, DoRothEA, GEREDB, TRRUST; PMID 12582161
